Untargeted metabolomic analysis of aqueous humor in diabetic macular edema
Untargeted metabolomic analysis of aqueous humor in diabetic macular edema. Kai On Chu, et al. Mol Vis. 2022;28:230-244. PMC9514551, F4

Summary of different proposed underlying protective and detrimental mechanisms causing diabetic macular edema (DME) in diabetic patients. The metabolites in the green boxes with thin blue arrows represent insufficiency of the system to work against oxidative stress, maintain the extracellular matrix, support energy production, and healing inflammation. These phenomena were revealed by decreased antioxidants, activated biotin pathway, elevated extracellular matrix constituents, and increased activated immune signalling sphingosine-1-phosphate pathway which involved in healing the eye of DME patients. The red box and thick arrow indicate the pathogenesis, oxidative stress, hyperglycemia, and inflammation, as implied by the associated metabolites causing the ocular tissue damage in DME patients. The blue oval indicates the involved damaged tissues/organelles found in this study, and the metabolites suggest corresponding tissue damage.
